L-methionine biosynthesis via de novo pathway in Catenibacterium mitsuokai (strain DSM 15897 / JCM 10609 / CCUG 48821 A / CIP 106738 / RCA14-39)

Class: Amino-acid biosynthesis

Sub-pathway: O-acetyl-L-homoserine from L-homoserine
Step 1 of 1: Homoserine O-acetyltransferase, gene metAA, UniProt E2NPN0, EC 2.3.1.31
  L-homoserine + acetyl-CoA = O-acetyl-L-homoserine + CoA [RHEA:13701] PMID:28581482
  Location: Cytoplasm
  Function: Transfers an acetyl group from acetyl-CoA to L-homoserine, forming acetyl-L-homoserine.
  Evidence for the pathway: by sequence model
